# Akt1 drome

Organism: Drosophila melanogaster
Source: Phospho.ELM

Substrates and sites (1):
- gig (gigas): S924 EDSSNRKRSTSLTERGSRNNA; T1518 NGDMMRGRSKTISVVREVNNG; PMID 12172554
